# Mitochondrial respiratory chain complex III, testis-specific variant
Organism: Drosophila melanogaster
Complex Portal accession: CPX-8737

Key role in aerobic respiration, in which mitochondrial enzymes accept electrons from electron carriers reduced in glycolysis and the tricarboxylic acid cycle. Ubiquinol-cytochrome c reductase pumps protons into the intermembrane space, creating an electrochemical gradient. This is achieved by oxidizing ubiquinol (ubihydroquinone) which reacts from the membrane phase, reducing cytochrome c in the intermembrane space, and using the free energy change to transport H+ ions across the membrane from the matrix to the inter membrane space. Quinol oxidation occurs in a bifurcated reaction, in which one electron is transferred to a high potential chain and the other to a low potential chain. The high potential chain, consisting of the iron sulfur protein, cyt c1 and cyt c2, transfers the first electron from quinol to an acceptor (cytochrome oxidase). The low potential chain consists of two cyt b hemes, which serve as a pathway through which electrons are transferred across the coupling membrane.

Gene Ontology: respiratory chain complex III (GO:0045275); mitochondrial electron transport, ubiquinol to cytochrome c (GO:0006122); ubiquinol-cytochrome-c reductase activity (GO:0008121)

Components:
- di-mu-sulfido-diiron (CHEBI:190135)
- UQCR-6.4L (UniProt M9NFG6)
- CYTB (Cytochrome b, UniProt P18935)
- UQCR-11L (UniProt Q4QPY6)
- Cyt-c1L (UniProt Q9VAM8)
- UQCR-14L (UniProt Q9VAW7)
- UQCR-C1 (UniProt Q9VFF0)
- RFeSP (Cytochrome b-c1 complex subunit Rieske, mitochondrial, UniProt Q9VQ29)
- UQCR-C2 (UniProt Q9VV75)
- UQCR-Q (UniProt Q9VVH5)
- ox (Cytochrome b-c1 complex subunit 9, UniProt Q9XY35)

EC: 7.1.1.8
Rhea reactions: RHEA:11484
Evidence: biological system reconstruction evidence based on inference from background scientific knowledge used in manual assertion (ECO:0005547)
References: PMID 34551295, PMID 15693940